A biochemical reaction

## Equation
L-Tryptophan <=> Tryptamine + CO2

## Compounds
- CO2 (C00011, CO2)
- L-Tryptophan (C00078, C11H12N2O2)
- Tryptamine (C00398, C10H12N2)

## Substrate-product pairs
- L-Tryptophan / Tryptamine (RC00299)

## Pathways
- Tryptophan metabolism (map00380)
- Indole alkaloid biosynthesis (map00901)
- Metabolic pathways (map01100)
- Biosynthesis of secondary metabolites (map01110)

## Modules
- Melatonin biosynthesis, plants, tryptophan => serotonin => melatonin (M00936)
- Psilocybin biosynthesis, tryptophan => psilocybin (M00962)
- Geissoschizine biosynthesis, tryptophan => geissoschizine (M00981)

This reaction is L-tryptophan decarboxy-lyase.
KEGG reaction R00685

## Enzymes
- L-tryptophan decarboxylase (EC 4.1.1.105)
- aromatic-L-amino-acid decarboxylase (EC 4.1.1.28)

## Orthologs
- aromatic-L-amino-acid/L-tryptophan decarboxylase (DDC, TDC, K01593): human DDC; Arabidopsis AAS
- L-tryptophan decarboxylase (PSID, K22433)

## Cross-references
- RHEA: 30342
